# (E)-1-(L-Cysteinylglycine-S-yl)-N-hydroxy-2-(1H-indol-3-yl)ethane-1-imine <=> Indolylmethylthiohydroximate
KEGG reaction R13766

Equation:
(E)-1-(L-Cysteinylglycine-S-yl)-N-hydroxy-2-(1H-indol-3-yl)ethane-1-imine <=> Indolylmethylthiohydroximate
